Possible Homo sapiens genes, matched automatically to the figure's text: NHP2, NOP10, GC, GAR1

Caption: snR81 box H/ACA RNP-catalyzed pseudouridylation. The secondary structure (5′ hairpin-H box Hinge-3′-hairpin-ACA tail) and the sequences of two internal loops (pseudouridylation pockets) of snR81 box H/ACA RNA, along with their substrate sequences (paired with the internal loop sequences) are shown. The two sets of four core proteins (Cbf5, Nhp2, Nop10, and Gar1) that bind to box H/ACA RNA are also depicted. Under normal conditions, the 5′ pseudouridylation pocket within the 5′ hairpin of snR81 RNA guides (via base-pairing) the modification of U2 snRNA at position 42 (indicated), and the 3′ pseudouridylation pocket within the 3′ hairpin guides the modification of 25S rRNA at position 1051 (indicated). Under stress (nutrient-deprivation), the 3′ pseudouridylation pocket not only guides the modification of 25S rRNA at position 1051, but also directs the modification of U2 snRNA at position 93 (indicated at far right). Dash (-), base-pairing; cross (×), mismatch.
Paper: The TOR signaling pathway regulates starvation-induced pseudouridylation of yeast U2 snRNA. Guowei Wu, et al. RNA. 2016 Aug;22(8):1146-1152. PMC4931107, FIGURE 1
Pathway figure: snR81 box H/ACA RNP-catalyzed pseudouridylation
